Text mining of the figure suggests these Homo sapiens genes: BMP5, DKK3, RSPO3, WNT2B, LGR5, FOXL1

Caption: Foxl1+ telocytes express intestinal stem cell niche signaling factors in a region-specific manner. Foxl1+ telocytes compartmentalize expression of signaling molecules, as telocytes residing at the crypt base express Wnt ligands and agonists that contribute to a high Wnt signaling environment (Wnt2b, Rspo3). Foxl1+ telocytes further up the crypt express Wnt antagonists and BMP ligands that contribute to a high BMP signaling environment (BMP5, dickkopf WNT signaling pathway inhibitor 3 [Dkk3]). Intestinal epithelial cells are as described in the legend of . Figure created with BioRender.com.
Paper: Mammalian Intestinal Development and Differentiation—The State of the Art. Hannah M. Kolev, et al. Cell Mol Gastroenterol Hepatol. 2023;16(5):809-821. PMC10520362, F3
Pathway figure: Mammalian Intestinal Development and Differentiation—The State of the Art
